# O-(S-3-oxoacylpantetheine-4'-phosphoryl)-L-serine(1-) residue
Type: small molecule
Organism: Homo sapiens
Identifier: CHEBI:78776

Targets:
- O-(S-3-oxoacylpantetheine-4'-phosphoryl)-L-serine(1-) residue (small molecule) up-regulates the quantity of O-(S-3-oxoacylpantetheine-4'-phosphoryl)-L-serine(1-) residue (small molecule) as its precursor. PMID 25203508